Causal activity model. Organism: Mus musculus.

1. calcium channel regulator activity, enabled by Cacng8 [direct assay: PMID 29490264]
   input: Gria1 [PMID 29490264]
   occurs in: postsynaptic density membrane [PMID 29490264]
   part of: regulation of AMPA receptor activity (input Gria1) [PMID 29490264]
2. signaling receptor regulator activity, enabled by Prrt1 [direct assay: PMID 29490264]
   input: Gria1 [PMID 29490264]
   part of: regulation of AMPA receptor activity (input Gria1) [PMID 29490264]
3. activity of Prrt1 [mutant phenotype: PMID 29490264]
   is causally upstream of or within step 4 (synapse organization) [mutant phenotype: PMID 29490264]
4. synapse organization
   occurs in: excitatory synapse [PMID 29490264]
5. activity of Prrt1 [mutant phenotype: PMID 29490264]
   is causally upstream of or within step 6 (long-term synaptic potentiation) [mutant phenotype: PMID 29490264]
6. long-term synaptic potentiation
   occurs in: Schaffer axon collateral [PMID 29490264]
7. activity of Prrt1 [mutant phenotype: PMID 29490264]
   is causally upstream of or within learning or memory [mutant phenotype: PMID 29490264]
8. activity of Prrt1 [mutant phenotype: PMID 29490264]
   is causally upstream of or within step 9 (intracellular protein localization) [mutant phenotype: PMID 29490264]
9. intracellular protein localization
   input: Gria1 [PMID 29490264]; Gria2 [PMID 29490264]
   occurs in: perisynaptic space [PMID 29490264]; dendrite [PMID 29490264]
10. AMPA glutamate receptor activity, enabled by Gria1 [direct assay: PMID 29490264]
Other statements:
- Dlg2 (active in postsynaptic density) [direct assay: PMID 29490264]
- Dlg2 (active in synaptic vesicle membrane) [direct assay: PMID 29490264]
- Dlg4 (active in postsynaptic density) [direct assay: PMID 29490264]
- Gria1 (active in dendrite) [direct assay: PMID 29490264]
- Gria1 (active in perisynaptic space) [direct assay: PMID 29490264]
- Gria1 (active in postsynaptic density membrane) [direct assay: PMID 29490264]
- Gria1 (active in synaptic vesicle membrane) [direct assay: PMID 29490264]
- Gria2 (active in dendrite) [direct assay: PMID 29490264]
- Gria2 (active in perisynaptic space) [direct assay: PMID 29490264]
- Gria2 (active in postsynaptic density membrane) [direct assay: PMID 29490264]
- Gria2 (active in synaptic vesicle membrane) [direct assay: PMID 29490264]
- Grin1 (active in postsynaptic density) [direct assay: PMID 29490264]
- Grin1 (active in synaptic vesicle membrane) [direct assay: PMID 29490264]
- Grin2b (active in postsynaptic density) [direct assay: PMID 29490264]
- Prrt1 (active in synaptic vesicle membrane) [direct assay: PMID 29490264]
- Slc2a1 (active in synapse) [direct assay: PMID 29490264]
- Syndig1 (active in postsynaptic density membrane) [direct assay: PMID 29490264]
- Syndig1 (active in synaptic vesicle membrane) [direct assay: PMID 29490264]
- Syp (active in synaptic vesicle membrane) [direct assay: PMID 29490264]

Gene products: Cacng8, Dlg2, Dlg4, Gria1, Gria2, Grin1, Grin2b, Prrt1, Slc2a1, Syndig1, Syp

Model: PMID:29490264_LN_enabled by Prrt1 Mmus